Protein glycosylation in Takifugu rubripes (Japanese pufferfish) (Fugu rubripes)

Class: Protein modification

Member: GDP-fucose protein O-fucosyltransferase 4, gene pofut4, UniProt Q70AG8, EC 2.4.1.221
  L-threonyl-[protein] + GDP-beta-L-fucose => 3-O-(alpha-L-fucosyl)-L-threonyl-[protein] + GDP + H(+) [RHEA:70491]
  L-seryl-[protein] + GDP-beta-L-fucose => 3-O-(alpha-L-fucosyl)-L-seryl-[protein] + GDP + H(+) [RHEA:63644]
  Location: Endoplasmic reticulum membrane; Single-pass type II membrane protein
  Function: Protein O-fucosyltransferase that specifically catalyzes O-fucosylation of serine or threonine residues in EMI domains of target proteins. Attaches fucose through an O-glycosidic linkage. O-fucosylation of EMI domain-containing proteins may be required for facilitating protein folding and secretion.
  Evidence for the pathway: by similarity
Member: Protein O-linked-mannose beta-1,4-N-acetylglucosaminyltransferase 2, gene pomgnt2, UniProt Q5NDE4, EC 2.4.1.312
  3-O-(alpha-D-mannosyl)-L-threonyl-[protein] + UDP-N-acetyl-alpha-D-glucosamine = 3-O-(N-acetyl-beta-D-glucosaminyl-(1->4)-alpha-D-mannosyl)-L-threonyl-[protein] + UDP + H(+) [RHEA:37663]
  Location: Endoplasmic reticulum membrane; Single-pass type II membrane protein
  Function: O-linked mannose beta-1,4-N-acetylglucosaminyltransferase that transfers UDP-N-acetyl-D-glucosamine to the 4-position of the mannose to generate N-acetyl-D-glucosamine-beta-1,4-O-D-mannosylprotein. Involved in the biosynthesis of the phosphorylated O-mannosyl trisaccharide (N-acetylgalactosamine-beta-3-N-acetylglucosamine-beta-4-(phosphate-6-)mannose), a carbohydrate structure present in alpha-dystroglycan (DAG1), which is required for binding laminin G-like domain-containing extracellular proteins with high affinity (By similarity).
  Evidence for the pathway: by similarity
